A compound

Properties
- Formula: C6H3Cl4N
- Exact mass: 228.902
- Mol weight: 230.9067

Classification
- Pesticides > Pesticides > Fungicides > Others

The compound described above: Nitrapyrin
KEGG compound C18751

Cross-references
- CAS: 1929-82-4
- PubChem: 124489425
- ChEBI: 81935
